DTNA
Organism: Homo sapiens

Complexes listed under this subunit:
- SNTB2, DAG1, DTNA [KEGG-MEDICUS]
- SNTB1, DAG1, DTNA [KEGG-MEDICUS]
- DAG1, SNTG2, DTNA [KEGG-MEDICUS]
- DAG1, SNTG1, DTNA [KEGG-MEDICUS]
- SNTA1, DAG1, DTNA [KEGG-MEDICUS]
- CTNNAL1-DNTA complex: CTNNAL1, DTNA [CORUM; PMID 22577143]
- Muscle-derived dystrobrevin-syntrophin complex: DTNB, SNTA1, SNTB2, SNTB1, SNTG1, SNTG2, DTNA [Compleat; PMID 10545507]